Zzz3 (MGI:MGI:1920453)
GO-CAM causal activity model. Organism: Mus musculus.

Other statements:
- Zzz3 (part of ATAC complex) [direct assay: PMID 20508642]
- Zzz3 (part of ATAC complex) [direct assay: PMID 20562830]